Nicotinate-nucleotide pyrophosphorylase [carboxylating] (QPRT, UniProt Q15274)

Organism: Homo sapiens
EC: 2.4.2.19

Function:
Involved in the catabolism of quinolinic acid (QA).

Reactions catalysed:
Nicotinic acid mononucleotide + Pyrophosphate + Carbon dioxide => Quinolinic acid + Phosphoribosyl pyrophosphate